Oxygen
Oryctolagus cuniculus, Comparative Toxicogenomics Database, MeSH D010100

Oxygen deficiency results in increased expression of mRNA:
- GAPDH (PMID 15967517)
- SERPINE1 (PMID 15913578)

Oxygen deficiency affects the localization of protein:
- HIF1A (PMID 15967517)

Oxygen deficiency results in increased expression of protein:
- HIF1A (PMID 15913578)

Oxygen deficiency results in decreased activity of protein:
- MAOA (PMID 6443171)

Oxygen deficiency results in increased phosphorylation of protein:
- SRC (PMID 15913578)

Interactions in context:
- [calcium peroxide results in increased abundance of Oxygen] which results in increased expression of BGLAP protein (PMID 31515881)
- [Oxygen co-treated with Ozone] results in increased activity of CAT protein (PMID 20017603)
- 4-amino-5-(4-methylphenyl)-7-(tert-butyl)pyrazolo(3,4-d)pyrimidine inhibits the reaction [Oxygen deficiency results in increased expression of HIF1A protein] (PMID 15913578)
- AG 1879 inhibits the reaction [Oxygen deficiency results in increased expression of HIF1A protein] (PMID 15913578)
- Cadmium Chloride inhibits the reaction [Oxygen deficiency affects the localization of HIF1A protein] (PMID 15967517)
- cobaltous chloride promotes the reaction [Oxygen deficiency results in increased expression of HIF1A protein] (PMID 15967517)
- Rotenone inhibits the reaction [Oxygen deficiency results in increased expression of HIF1A protein] (PMID 15913578)
- [Dichlorvos results in decreased abundance of Oxygen] which results in decreased activity of MAOA protein (PMID 6443171)
- 4-amino-5-(4-methylphenyl)-7-(tert-butyl)pyrazolo(3,4-d)pyrimidine inhibits the reaction [Oxygen deficiency results in increased expression of SERPINE1 mRNA] (PMID 15913578)
- AG 1879 inhibits the reaction [Oxygen deficiency results in increased expression of SERPINE1 mRNA] (PMID 15913578)
- Rotenone inhibits the reaction [Oxygen deficiency results in increased expression of SERPINE1 mRNA] (PMID 15913578)
- 4-amino-5-(4-methylphenyl)-7-(tert-butyl)pyrazolo(3,4-d)pyrimidine inhibits the reaction [Oxygen deficiency results in increased phosphorylation of SRC protein] (PMID 15913578)
- Rotenone inhibits the reaction [Oxygen deficiency results in increased phosphorylation of SRC protein] (PMID 15913578)

Effects on cell and tissue processes:
- [Oxygen co-treated with Ozone] affects detection of oxidative stress, in Blood (PMID 20017603)
- [[Oxygen co-treated with Ozone] affects detection of oxidative stress] which results in increased abundance of Hydrogen Peroxide, in Blood (PMID 20017603)
- [Oxygen co-treated with Ozone] results in decreased glutathione peroxidase activity, in Blood (PMID 20017603)
- [Oxygen co-treated with Ozone] results in increased glutathione transferase activity, in Blood (PMID 20017603)
- Butylated Hydroxyanisole inhibits the reaction [Oxygen results in increased icosanoid biosynthetic process], in Lung (PMID 1559913)
- Butylated Hydroxyanisole inhibits the reaction [[Oxygen results in increased icosanoid biosynthetic process] which results in increased abundance of Thromboxane B2], in Lung (PMID 1559913)
- Oxygen results in increased icosanoid biosynthetic process, in Lung (PMID 1559913)
- [Oxygen results in increased icosanoid biosynthetic process] which results in increased abundance of Thromboxane B2, in Lung (PMID 1559913)
- [Oxygen co-treated with Ozone] results in increased lipid oxidation, in Blood (PMID 20017603)
- [[Oxygen co-treated with Ozone] results in increased lipid oxidation] which results in increased abundance of Thiobarbituric Acid Reactive Substances, in Blood (PMID 20017603)
- [calcium peroxide results in increased abundance of Oxygen] which results in increased positive regulation of mesenchymal stem cell proliferation, in Adipose Tissue, Mesenchymal Stem Cells (PMID 31515881)
- [Oxygen co-treated with Ozone] results in increased superoxide dismutase activity, in Blood (PMID 20017603)
- Oxygen results in increased transepithelial transport, in Blood-Air Barrier (PMID 1559913)
- [Oxygen results in increased transepithelial transport] which results in increased transport of fluorescein isothiocyanate dextran, in Blood-Air Barrier (PMID 1559913)
- [Oxygen results in increased transepithelial transport] which results in increased transport of Technetium Tc 99m Pentetate, in Blood-Air Barrier (PMID 1559913)
- [polyethylene glycol-superoxide dismutase co-treated with catalase-polyethylene glycol] inhibits the reaction [Oxygen results in increased transepithelial transport], in Blood-Air Barrier (PMID 1559913)
- [polyethylene glycol-superoxide dismutase co-treated with catalase-polyethylene glycol] inhibits the reaction [[Oxygen results in increased transepithelial transport] which results in increased transport of fluorescein isothiocyanate dextran], in Blood-Air Barrier (PMID 1559913)
- [polyethylene glycol-superoxide dismutase co-treated with catalase-polyethylene glycol] inhibits the reaction [[Oxygen results in increased transepithelial transport] which results in increased transport of Technetium Tc 99m Pentetate], in Blood-Air Barrier (PMID 1559913)
